Possible Homo sapiens genes, matched automatically to the figure's text: EZR, CD44, CXCR5, GC, CD86, CD28, CD80, KLF2, CD40, FOXO1, CCR7, IFNG, CXCR3, BCL6

Caption: Induction of migratory heterogeneity during priming. MR phenotype is impacted by TCR engagement, the level of co-stimulation, and the cytokine milieu (left). MR play a direct role in the formation of the immunological synapse, but TCR signaling subsequently impacts MR expression [panel 1, adapted from Ref. ()]. Cytoskeletal rearrangements that involve the actin-binding ezrin (ezr), radixin, and moesin (mo) proteins are necessary for TCR signaling complex polarization. The integrin LFA-1 forms a ring surrounding the cSMAC that supports prolonged T cell-DC engagement, while other MR become excluded from the cSMAC. This process is possibly due to differential polarization of ezrin and moesin. Co-stimulatory signaling through molecules also contributes to the migratory heterogeneity of T cells (panel 2). For example, CD28 controls migration through upregulation of OX40, which is instrumental for CXCR5 expression and T cell localization to germinal centers (GC). In addition CD28/TCR signaling activates the PI3K/AKT pathway, which inhibits Foxo1 leading to decreased KLF2 expression. Differential co-stimulation can impact the levels of CD62L, CCR7, and S1P1 and thereby regulate the egress of T cells into the circulation. Cytokines released by DC promote specific transcriptional profiles that introduce further MR heterogeneity (panel 3). DC-derived IL-12 induces expression of the transcription factor T-bet and determines a CD4+ Th1 or CD8+ effector transcriptional program that results in part in the expression of CXCR3 and PSGL-1, which contribute to homing to peripheral sites. Alternatively, induction of the Tfh-associated transcription factor Bcl6 by IL-6 and IL-21 results in the downregulation of PSGL-1 and increased expression of CXCR5, which allows these cells to migrate from the T cell zones in the paracortex into GC.
Paper: Location, Location, Location: The Impact of Migratory Heterogeneity on T Cell Function. Bas J. G. Baaten, et al. Front Immunol. 2013;4:311. PMC3792444, Figure 1
Pathway figure: Induction of migratory heterogeneity during priming
